EC 4.1.1.110: bisphosphomevalonate decarboxylase (BRENDA)
BRENDA pathways: mevalonate metabolism
MetaCyc pathways: mevalonate pathway III (Thermoplasma)

Protein:
- Thermoplasma acidophilum [Vinokur 2016]
- PTO0478 (Q6L1T9); Picrophilus torridus [Vinokur 2016]
- Ta0893 (Q9HJS1); Thermoplasma acidophilum [Azami 2014]
- TV0427 (Q97BM8); Thermoplasma volcanium [Vinokur 2016]

Natural substrates and products:
- (R)-3,5-bisphosphomevalonate -> isopentenyl phosphate + CO2 + phosphate; Thermoplasma acidophilum, Picrophilus torridus, Thermoplasma volcanium [Azami 2014, Vinokur 2016]

Subunits:
- homodimer (2 * 46300, calculated from amino acid sequence); Thermoplasma acidophilum [Vinokur 2016]

Molecular weight:
- 89000 Da (gel filtration); Thermoplasma acidophilum [Vinokur 2016]

Cloning:
- expressed in Escherichia coli BL21(DE3) cells; Thermoplasma acidophilum, Picrophilus torridus, Thermoplasma volcanium [Vinokur 2016]

Purification:
- Ni-NTA column chromatography; Thermoplasma acidophilum, Picrophilus torridus, Thermoplasma volcanium [Vinokur 2016]

Names used:
- (R)-mevalonate 3,5-bisphosphate decarboxylase; Thermoplasma acidophilum [Azami 2014]
- MBD; Thermoplasma acidophilum, Picrophilus torridus, Thermoplasma volcanium [Vinokur 2016]
- mevalonate 3,5-bisphosphate decarboxylase; Thermoplasma acidophilum, Picrophilus torridus, Thermoplasma volcanium [Vinokur 2016]
- Mevalonate pyrophosphate decarboxylase; Thermoplasma acidophilum, Picrophilus torridus, Thermoplasma volcanium [Vinokur 2016]

References:
[Azami 2014] Azami, Y.; Hattori, A.; Nishimura, H.; Kawaide, H.; Yoshimura, T.; Hemmi, H. (R)-mevalonate 3-phosphate is an intermediate of the mevalonate pathway in Thermoplasma acidophilum (2014), J. Biol. Chem., 289, 15957-15967 .
[Vinokur 2016] Vinokur, J.M.; Cummins, M.C.; Korman, T.P.; Bowie, J.U. An adaptation to life in acid through a novel mevalonate pathway (2016), Sci. Rep., 6, 39737 .